A Bacterial Cytotoxin Identifies the RhoA Exchange Factor Net1 as a Key Effector in the Response to DNA Damage
A Bacterial Cytotoxin Identifies the RhoA Exchange Factor Net1 as a Key Effector in the Response to DNA Damage. Lina Guerra, et al. PLoS One. 2008;3(5):e2254. PMC2386254, Figure 11

Upon intoxication or irradiation, Net1 is dephosphorylated and induces activation of RhoA, leading to a RhoA dependent phosphorylation of p38 MAPK and its downstream effector protein MK2. This signalling pathway can be blocked at different levels by: i) iRNA knock down of endogenous Net1 levels or expression of the dominant negative Net1ΔDH; ii) C3-mediated RhoA inhibition or iRNA knock down of endogenous RhoA levels; iii) p38 specific inhibitors. In each case, the effect of this interference results in enhanced cell death in response to genotoxic agents.

Possible Homo sapiens genes, matched automatically to the figure's text: NET1, RHOA, C3
